DNA damage-inducible transcript 3 protein (DDIT3, UniProt P35638)

Organism: Homo sapiens

Regulation
Mitogen-activated protein kinase 14 with Magnesium activates (+) DNA damage-inducible transcript 3 protein

Function
Multifunctional transcription factor in ER stress response. Plays an essential role in the response to a wide variety of cell stresses and induces cell cycle arrest and apoptosis in response to ER stress. Plays a dual role both as an inhibitor of CCAAT/enhancer-binding protein (C/EBP) function and as an activator of other genes. Acts as a dominant-negative regulator of C/EBP-induced transcription: dimerizes with members of the C/EBP family, impairs their association with C/EBP binding sites in the promoter regions, and inhibits the expression of C/EBP regulated genes. Positively regulates the transcription of TRIB3, IL6, IL8, IL23, TNFRSF10B/DR5, PPP1R15A/GADD34, BBC3/PUMA, BCL2L11/BIM and ERO1L. Negatively regulates; expression of BCL2 and MYOD1, ATF4-dependent transcriptional activation of asparagine synthetase (ASNS), CEBPA-dependent transcriptional activation of hepcidin (HAMP) and CEBPB-mediated expression of peroxisome proliferator-activated receptor gamma (PPARG). Inhibits the canonical Wnt signaling pathway by binding to TCF7L2/TCF4, impairing its DNA-binding properties and repressing its transcriptional activity. Plays a regulatory role in the inflammatory response through the induction of caspase-11 (CASP4/CASP11) which induces the activation of caspase-1 (CASP1) and both these caspases increase the activation of pro-IL1B to mature IL1B which is involved in the inflammatory response.